Protein lipoylation via endogenous pathway in Sodalis glossinidius (strain morsitans)

Class: Protein modification

Sub-pathway: protein N(6)-(lipoyl)lysine from octanoyl-[acyl-carrier-protein]
Step 1 of 2: Octanoyltransferase, gene lipB (SG0793), UniProt Q2NUV7, EC 2.3.1.181
  octanoyl-[ACP] + L-lysyl-[protein] = N(6)-octanoyl-L-lysyl-[protein] + holo-[ACP] + H(+) [RHEA:17665]
  Location: Cytoplasm
  Evidence for the pathway: by sequence model
Step 2 of 2: Lipoyl synthase, gene lipA (SG0792), UniProt Q2NUV8, EC 2.8.1.8
  [[Fe-S] cluster scaffold protein carrying a second [4Fe-4S](2+) cluster] + N(6)-octanoyl-L-lysyl-[protein] + 2 oxidized [2Fe-2S]-[ferredoxin] + 2 S-adenosyl-L-methionine + 4 H(+) = [[Fe-S] cluster scaffold protein] + N(6)-[(R)-dihydrolipoyl]-L-lysyl-[protein] + 4 Fe(3+) + 2 hydrogen sulfide + 2 5'-deoxyadenosine + 2 L-methionine + 2 reduced [2Fe-2S]-[ferredoxin] [RHEA:16585]
  Cofactors: [4Fe-4S] cluster
  Location: Cytoplasm
  Evidence for the pathway: by sequence model
